SH3RF2: innate immunity interactions
Curated in InnateDB. Organism: Homo sapiens.

- APP interacts with SH3RF2 (physical association). protein array, PMID 21832049